# TIMM8B
Organism: Homo sapiens

Complexes listed under this subunit:
Tim8p/Tim13p complex: TIMM8A, TIMM8B, TIMM13 [Compleat; PMID 12221072]
TIM8B-TIM13 mitochondrial intermembrane space protein transporter complex: TIMM8B, TIMM13 [ComplexPortal; PMID 14755292]
mitochondrial intermembrane space protein transporter complex: TIMM8A, TIMM10, TIMM10B, TIMM9, TIMM8B, TIMM13 [Compleat; PMID 10552927, 14726512]
HT_DM_Cluster69: TIMM8A, FOXD2, PLA2G1B, FOXD4, ALX1, FOXD4L6, PLA2G2C, FOXD4L5, FOXD4L3, FOXD4L4, ARX, PLA2G2F, FOXD4L1, FOXD3, TIMM8B, TIMM13 [Compleat; PMID 22036573]